MNXR193571: reaction in the MetaNetX namespace

Reaction: UDP + beta-D-Gal-(1->4)-alpha-D-Glc-(1->4)-alpha-D-GalNAc-(1->3)-alpha-D-GalNAc-PP-Und + H(+) = UDP-alpha-D-galactose + alpha-D-Glc-(1->4)-alpha-D-GalNAc-(1->3)-alpha-D-GalNAc-diphospho-ditrans,octacis-undecaprenol
Mass and charge balanced.
EC numbers: 2.4.1

The same reaction in each source database:
- MetaCyc RXN-21965: UDP-alpha-D-galactose + alpha-D-Glc-(1->4)-alpha-D-GalNAc-(1->3)-alpha-D-GalNAc-diphospho-ditrans,octacis-undecaprenol => UDP + beta-D-Gal-(1->4)-alpha-D-Glc-(1->4)-alpha-D-GalNAc-(1->3)-alpha-D-GalNAc-PP-Und + H+
